Pathway: tricarboxylic acid cycle
Organism: Burkholderia vietnamiensis (strain G4 / LMG 22486) (Burkholderia cepacia (strain R1808))

Class: Carbohydrate metabolism

Sub-pathway: succinate from succinyl-CoA (ligase route)
Step 1 of 1: Succinate--CoA ligase [ADP-forming] subunit beta, gene sucC (Bcep1808_2760), UniProt A4JHJ8, EC 6.2.1.5
  succinyl-CoA + ADP + phosphate => succinate + ATP + CoA [RHEA:17661]
  succinyl-CoA + GDP + phosphate => GTP + succinate + CoA [RHEA:22120]
  Cofactors: Mg(2+)
  Function: Succinyl-CoA synthetase functions in the citric acid cycle (TCA), coupling the hydrolysis of succinyl-CoA to the synthesis of either ATP or GTP and thus represents the only step of substrate-level phosphorylation in the TCA. The beta subunit provides nucleotide specificity of the enzyme and binds the substrate succinate, while the binding sites for coenzyme A and phosphate are found in the alpha subunit.
  Evidence for the pathway: by sequence model
